TYRO3 protein tyrosine kinase 3
KEGG ortholog K05116
Symbol: TYRO3, RSE
EC: 2.7.10.1

Pathways
Virion - Flavivirus and Alphavirus (map03264)
Efferocytosis (map04148)

Functional classification
KEGG Orthology (KO) > Brite Hierarchies > Protein families: metabolism > Protein kinases
Enzymes > 2. Transferases > 2.7  Transferring phosphorus-containing groups > 2.7.10  Protein-tyrosine kinases > 2.7.10.1  receptor protein-tyrosine kinase
Protein kinases > Receptor tyrosine kinases (RTK) > AXL family

Genes in model organisms
Homo sapiens (human): TYRO3
Mus musculus (house mouse): Tyro3
Rattus norvegicus (rat): Tyro3
Danio rerio (zebrafish): tyro3

References
Lemke G and Rothlin CV. Immunobiology of the TAM receptors. Nat Rev Immunol 8:327-36 (2008) doi:10.1038/nri2303
Mark MR et al. rse, a novel receptor-type tyrosine kinase with homology to Axl/Ufo, is expressed at high levels in the brain. J Biol Chem 269:10720-8 (1994) PMID:7511603
